SNCA: pathway-derived functional interactions
Reactome functional interaction network. Organism: Homo sapiens.

SNCA acts on [activation] PPP2R5D.
SNCA acts on [catalysis, same complex, shared input] PLD2.
SNCA acts on [catalysis] ELK1, MAPK1, MAPK15, MAPK3, MAPK7.
SNCA acts on and is acted on by [catalysis] PSMA3, PSMA5, PSMA6, PSMB10.
SNCA inhibits (-) [inhibition, same complex, shared input] SNCAIP.
SNCA inhibits (-) [inhibition] TH.
SNCA is acted on by [activation, catalysis] FYN.
SNCA is acted on by [activation, same complex, shared input] PRKN.
SNCA is acted on by [activation] BLK, CSNK2A1, FGR, FKBP1A, GRK5, HCK, KLK6, LCK, LYN, SRC, SYK, UBE2L3, UCHL1, YES1.
SNCA is acted on by [catalysis, same complex, shared input] UBE2L6.
SNCA is acted on by [catalysis] EIF2AK2, GRK2, GRK3.
SNCA is acted on by [expression control] ZNF263.
SNCA is functionally linked, without direction, to [same complex, same reaction, shared input] STUB1, TOR1A.
SNCA is functionally linked, without direction, to [same complex, shared input] BAD, PARK7, PLCB2, PLD1, PRKCD, RPS27A, SFN, SIAH1, SIAH2, SLC6A3, UBA52, UBB, UBC, USP9X, YWHAB, YWHAG, YWHAH, YWHAQ.
SNCA is inhibited by (-) [inhibition] HSPA1B, HSPA1L, HSPA2, HSPA5, HSPA6, HSPA8, HSPA9, SNCB, TOR2A.